prolyl oligopeptidase (EC 3.4.21.26): catalytic mechanism

This group of serine peptidases belong to MEROPS peptidase family S9 (clan SC), subfamily S9A (prolyl oligopeptidase). The active site of members of this clan consists of a linear arrangement of serine, histidine and threonine catalytic residues [PMID:7845208]. Prolyl oligopeptidases are either located in the cytosol or they are membrane bound, where they cleave peptide bonds with prolyl P1 specificities (but cleavage of alanyl bonds has been detected). The proline must adopt a trans configuration within the chain. Peptides of up to 30 residues are cleaved [PMID:7845208].
Reference protein: Prolyl endopeptidase, PREP (P23687) of Sus scrofa (Pig)
Reaction: water (CHEBI:15377) + dipeptide zwitterion (CHEBI:90799) => 2 L-alpha-amino acid zwitterion (CHEBI:59869)

Catalytic residues:
- Tyr473 (Tyr473 in PDB 1qfm chain A, CATH 3.40.50.1820): electrostatic stabiliser
- Ser554 (Ser554 in PDB 1qfm chain A, CATH 3.40.50.1820): covalent catalysis, proton shuttle (general acid/base)
- Asp641 (Asp641 in PDB 1qfm chain A, CATH 3.40.50.1820): electrostatic stabiliser, modifies pKa
- His680 (His680 in PDB 1qfm chain A, CATH 3.40.50.1820): proton shuttle (general acid/base)

Mechanism proposal 1 (rating 3 of 3): This peptidase functions in much the same way as other serine peptidases. The Ser-His-Asp catalytic triad activates the serine through general acid/base catalysis. The serine then attacks the carbonyl group of the peptide bond, cleaving the C-N bond. Water is activated by the histidine of the triad and then cleaves the remaining product from the enzyme.
Step 1. 
References: Families of serine peptidases. (PMID:7845208); Concerted structural changes in the peptidase and the propeller domains of prolyl oligopeptidase are required for substrate binding. (PMID:15210359); Molecular dynamics study of prolyl oligopeptidase with inhibitor in binding cavity. (PMID:20024801); The loops facing the active site of prolyl oligopeptidase are crucial components in substrate gating and specificity. (PMID:22940581); Molecular dynamics, crystallography and mutagenesis studies on the substrate gating mechanism of prolyl oligopeptidase. (PMID:22484394); Structural analysis of prolyl oligopeptidases using molecular docking and dynamics: insights into conformational changes and ligand binding. (PMID:22132071); Electrostatic environment at the active site of prolyl oligopeptidase is highly influential during substrate binding. (PMID:14514675); Structural and mechanistic analysis of two prolyl endopeptidases: role of interdomain dynamics in catalysis and specificity. (PMID:15738423); Substrate-dependent Competency of the Catalytic Triad of Prolyl Oligopeptidase (PMID:12228249); Substrate- and pH-dependent contribution of oxyanion binding site to the catalysis of prolyl oligopeptidase, a paradigm of the serine oligopeptidase family (PMID:10716187); Electrostatic Effects and Binding Determinants in the Catalysis of Prolyl Oligopeptidase. SITE-SPECIFIC MUTAGENESIS AT THE OXYANION BINDING SITE (PMID:12202494); Prolyl Oligopeptidase (PMID:9695945); The prolyl oligopeptidase family (PMID:11915948)
